Reaction class: S1a-S2a:*-C1c:C1a-C1a
KEGG reaction class RC03313 (atom-type changes at the reaction centre, the different atoms and the matched atoms)

Substrate-product pairs:
  Methanethiol / 3-Hydroxy-3-(methylthio)propanoyl-CoA

Reactions:
  3-Hydroxy-3-(methylthio)propanoyl-CoA <=> 3-Oxopropionyl-CoA + Methanethiol (R10946)
